Organism: Methanocaldococcus jannaschii (strain ATCC 43067 / DSM 2661 / JAL-1 / JCM 10045 / NBRC 100440) (Methanococcus jannaschii)

Member: Probable deoxyhypusine synthase, gene dys (MJ0814), UniProt Q58224, EC 2.5.1.46
  [eIF5A protein]-L-lysine + spermidine = [eIF5A protein]-deoxyhypusine + propane-1,3-diamine [RHEA:33299]
  Cofactors: NAD(+)

Pathway: eIF5A hypusination (protein modification) in Methanocaldococcus jannaschii (strain ATCC 43067 / DSM 2661 / JAL-1 / JCM 10045 / NBRC 100440) (Methanococcus jannaschii).
